Organism: Brucella suis (strain ATCC 23445 / NCTC 10510)

Sub-pathway: N-formimidoyl-L-glutamate from L-histidine
Step 1 of 3: Histidine ammonia-lyase, gene hutH (BSUIS_B0923), UniProt A9WVU3, EC 4.3.1.3
  L-histidine = trans-urocanate + NH4(+) [RHEA:21232]
  Location: Cytoplasm
  Evidence for the pathway: by sequence model
Step 2 of 3: Urocanate hydratase, gene hutU (BSUIS_B0925), UniProt A9WVU5, EC 4.2.1.49
  4-imidazolone-5-propanoate = trans-urocanate + H2O [RHEA:13101]
  Cofactors: NAD(+)
  Location: Cytoplasm
  Evidence for the pathway: by sequence model
Step 3 of 3: Imidazolonepropionase, gene hutI (BSUIS_B0922), UniProt A9WVU2, EC 3.5.2.7
  4-imidazolone-5-propanoate + H2O = N-formimidoyl-L-glutamate [RHEA:23660]
  Cofactors: Zn(2+), Fe(3+)
  Location: Cytoplasm
  Function: Catalyzes the hydrolytic cleavage of the carbon-nitrogen bond in imidazolone-5-propanoate to yield N-formimidoyl-L-glutamate. It is the third step in the universal histidine degradation pathway.
  Evidence for the pathway: by sequence model

Pathway: L-histidine degradation into L-glutamate (amino-acid degradation) in Brucella suis (strain ATCC 23445 / NCTC 10510).
